# RC3H2
Organism: Homo sapiens

Complexes listed under this subunit:
1. RC3H2 x2 [PDB; PDB:4z31, PDB:4zlc]